MNXR180530: Phosphoribosylglycineamide Formyltransferase

Reaction: N(2)-formyl-N(1)-(5-phospho-beta-D-ribosyl)glycinamide (MNXM1094915) + (6S)-5,6,7,8-tetrahydrofolate (MNXM1103936) = (6R)-10-formyltetrahydrofolate (MNXM1102376) + 5-Phospho-D-Ribosyl-Glycinemide (MNXM488481)
Not balanced or not checked.
Compounds:
- N(2)-formyl-N(1)-(5-phospho-beta-D-ribosyl)glycinamide (MNXM1094915; chebi:147286), C8H13N2O9P, charge -2, SMILES O=CNCC(=O)N[C@@H]1O[C@H](COP(=O)([O-])[O-])[C@@H](O)[C@H]1O
- (6S)-5,6,7,8-tetrahydrofolate (MNXM1103936; chebi:57453), C19H21N7O6, charge -2, SMILES NC1=NC2=C(N[C@@H](CNC3=CC=C(C(=O)N[C@@H](CCC(=O)[O-])C(=O)[O-])C=C3)CN2)C(=O)N1
- (6R)-10-formyltetrahydrofolate (MNXM1102376; chebi:195366), C20H21N7O7, charge -2, SMILES NC1=NC2=C(N[C@@H](CN(C=O)C3=CC=C(C(=O)N[C@@H](CCC(=O)[O-])C(=O)[O-])C=C3)CN2)C(=O)N1
- 5-Phospho-D-Ribosyl-Glycinemide (MNXM488481; seedM:cpd29966)

The same reaction in each source database:
- ModelSEED rxn34054 (Phosphoribosylglycineamide Formyltransferase; JM_Cre_487): 10-Formyltetrahydrofolate + 5-Phospho-D-Ribosyl-Glycinemide = Tetrahydrofolate + N-Formyl-GAR
